Curated chemical-gene interactions, Comparative Toxicogenomics Database
Organism: organism not stated

Interactions in context:
- CBR1 protein results in increased metabolism of the compound (PMID 23247010)

Compound: Anthracyclines (MeSH D018943)
